Reaction catalysed:
- 1-deoxy-11-oxopentalenate + NADPH + O2 + H(+) = neopentalenolactone D + NADP(+) + H2O
Rhea reactions: 1-deoxy-11-oxopentalenate + NADPH + O2 + H(+) = neopentalenolactone D + NADP(+) + H2O (RHEA:34639)
Cofactors recorded on its proteins: FAD (1)
Pathways recorded on its proteins:
- Antibiotic biosynthesis; neopentalenolactone biosynthesis (1)

Swiss-Prot proteins (1 in 1 organisms):
- Streptomyces avermitilis (strain ATCC 31267 / DSM 46492 / JCM 5070 / NBRC 14893 / NCIMB 12804 / NRRL 8165 / MA-4680): ptlE (Q82IY8)

This is EC 1.14.13.171, neopentalenolactone D synthase.
Class: Oxidoreductases (EC 1.-.-.-) > Acting on paired donors, with incorporation or reduction of molecular oxygen. The oxygen incorporated need not be derived from O2 (EC 1.14.-.-) > With NADH or NADPH as one donor, and incorporation of one atom of oxygen (EC 1.14.13.-)
Comments:
- Isolated from the bacterium Streptomyces avermitilis.
- The ketone undergoes a biological Baeyer-Villiger reaction.
